# magnesium dechelatase
EC 4.99.1.10
Class: Lyases > Other lyases > Sole sub-subclass for lyases that do not belong in the other subclasses
Systematic name: chlorophyll a magnesium lyase
Also called: SGR (gene name); SGRL (gene name); Mg-dechelatase

## Reaction
- (1) chlorophyll a + 2 H+ = pheophytin a + Mg2+
- (2) chlorophyllide a + 2 H+ = pheophorbide a + Mg2+

## Reactions in KEGG
- Chlorophyll a + 2 H+ <=> Pheophytin a + Magnesium cation (R08584)
- Chlorophyllide + 2 H+ <=> Pheophorbide a + Magnesium cation (R09033)

## Substrates
- chlorophyll a; H+; chlorophyllide a

## Products
- pheophytin a; Mg2+; pheophorbide a

## Pathways
- Porphyrin metabolism (map00860)
- Biosynthesis of secondary metabolites (map01110)

## Comment
- Inhibited by Ca2+, Mg2+ and especially Hg2+. SGR has very low activity with chlorophyllide a and none with chlorophyll b. It acts on chlorophyll a both in its free form and in protein complex. SGRL, on the other hand, is more active with chlorophyllide a than with chlorophyll a. The magnesium formed is scavenged by MCS (metal-chelating substance).

## Orthologs
- magnesium dechelatase (SGR, SGRL, K22013): Arabidopsis AT1G44000, AT4G11910, AT4G11911, NYE1

## History
- EC 4.99.1.10 created 2017

## References
- Tang L et al. Removal of magnesium by Mg-dechelatase is a major step in the chlorophyll-degrading pathway in Ginkgo biloba in the process of autumnal tints. Z Naturforsch C 55:923-6 (2000) PMID:11204197
- Costa MA et al. Characterization of Mg-dechelatase activity obtained from Fragaria x ananassa fruit. Plant Physiol Biochem 40:111-118 (2002)
- Wang T et al. Enzymatic chlorophyll degradation in wheat near-isogenic lines elicited by cereal aphid (Homoptera: Aphididae) feeding. J Econ Entomol 97:661-7 (2004) PMID:15154496
- Suzuki T et al. Mg-dechelation activity in radish cotyledons with artificial and native substrates, Mg-chlorophyllin a and chlorophyllide a. Plant Physiol Biochem 43:459-64 (2005) PMID:15890522
- Kunieda T et al. Search for chlorophyll degradation enzyme, Mg-dechelatase, from extracts of Chenopodium album with native and artificial substrates. Plant Sci 169:177-183 (2005)
- Shimoda Y et al. Arabidopsis STAY-GREEN, Mendel's Green Cotyledon Gene, Encodes Magnesium-Dechelatase. Plant Cell tpc.00428.2016 (2016) PMID:27604697
